Curated chemical-gene interactions, Comparative Toxicogenomics Database
Organism: Mus musculus

Interactions in context:
- GUSB protein results in increased metabolism of the compound analog (PMID 16977328)

Compound: Aniline Mustard (MeSH D000816)
